4-hydroxycinnamoyl-CoA:pelargonidin-3-O-glucoside 6''-O-acyltransferase
KEGG reaction R07927

[Equation]
Pelargonidin 3-O-glucoside + p-Coumaroyl-CoA <=> Pelargonidin 3-(6-p-coumaroyl)glucoside + CoA

[Compounds]
* CoA (C00010, C21H36N7O16P3S)
* p-Coumaroyl-CoA (C00223, C30H42N7O18P3S)
* Pelargonidin 3-O-glucoside (C12137, C21H21O10)
* Pelargonidin 3-(6-p-coumaroyl)glucoside (C16368, C30H27O12)

[Substrate-product pairs]
* CoA / p-Coumaroyl-CoA (RC00004)
* Pelargonidin 3-O-glucoside / Pelargonidin 3-(6-p-coumaroyl)glucoside (RC00041)

[Pathways]
* Anthocyanin biosynthesis (map00942)

[Enzymes]
* anthocyanidin 3-O-glucoside 6''-O-acyltransferase (EC 2.3.1.215)

[Orthologs]
* anthocyanidin 3-O-glucoside 6''-O-acyltransferase (K21383)
